# Argininosuccinate lyase (gene ARGH, UniProt Q5PK73, HMDBP12514); also called ASAL, Arginosuccinase

Organism: Salmonella enterica subsp. enterica serovar Paratyphi A str. ATCC 9150
EC: 4.3.2.1
Domains: Lyase_1 (PF00206), ASL_C2 (PF14698)

## Reactions
reaction R01086 (experimental data)

## Associated metabolites
Carbamoyl

## Pathways
Alanine, aspartate and glutamate metabolism (map00250); Arginine biosynthesis (map00220); Biosynthesis of amino acids (map01230); Biosynthesis of secondary metabolites (map01110); L-arginine biosynthesis

## Gene Ontology
Biological process: arginine biosynthetic process via ornithine
Cellular component: cytoplasm
Molecular function: argininosuccinate lyase activity

## References
PMID 15531882